Probable ATP-dependent RNA helicase DDX58 (gene DDX58, UniProt O95786, HMDBP11688, locus 9p12); also called DEAD box protein 58, RIG-I-like receptor 1, Retinoic acid-inducible gene 1 protein, Retinoic acid-inducible gene I protein, RLR-1, RIG-1, RIG-I

Organism: Homo sapiens
EC: 3.6.4.13
Specific function: Innate immune receptor which acts as a cytoplasmic sensor of viral nucleic acids and plays a major role in sensing viral infection and in the activation of a cascade of antiviral responses including the induction of type I interferons and proinflammatory cytokines. Its ligands include: 5'-triphosphorylated ssRNA and dsRNA and short dsRNA (<1 kb in length). In addition to the 5'-triphosphate moiety, blunt-end base pairing at the 5'-end of the RNA is very essential. Overhangs at the non-triphosphorylated end of the dsRNA RNA have no major impact on its activity. A 3'overhang at the 5'triphosphate end decreases and any 5'overhang at the 5' triphosphate end abolishes its activity. Upon ligand binding it associates with mitochondria antiviral signaling protein (MAVS/IPS1) which activates the IKK-related kinases: TBK1 and IKBKE which phosphorylate interferon regulatory factors: IRF3 and IRF7 which in turn activate transcription of antiviral immunological genes, including interferons (IFNs); IFN-alpha and IFN-beta. Detects both positive and negative strand RNA viruses including members of the families Paramyxoviridae: Human respiratory syncytial virus and measles virus (MeV), Rhabdoviridae: vesicular stomatitis virus (VSV), Orthomyxoviridae: influenza A and B virus, Flaviviridae: Japanese encephalitis virus (JEV), hepatitis C virus (HCV), dengue virus (DENV) and west Nile virus (WNV). It also detects rotavirus and reovirus. Also involved in antiviral signaling in response to viruses containing a dsDNA genome such as Epstein-Barr virus (EBV). Detects dsRNA produced from non-self dsDNA by RNA polymerase III, such as Epstein-Barr virus-encoded RNAs (EBERs). May play important roles in granulocyte production and differentiation, bacterial phagocytosis and in the regulation of cell migration.
Domains: RIG-I_C-RD (PF11648)

Pathways:
Cytosolic DNA-sensing pathway (map04623); Epstein-Barr virus infection (map05169); Hepatitis B (map05161); Hepatitis C (map05160); Herpes simplex virus 1 infection (map05168); Influenza A (map05164); Measles (map05162); NF-kappa B signaling pathway (map04064); RIG-I-like receptor signaling pathway (map04622)

Associated metabolites:
Adenosine triphosphate; Water; ADP; Phosphate

Gene Ontology:
Biological process: positive regulation of transcription from RNA polymerase II promoter; RIG-I signaling pathway; regulation of type III interferon production; response to exogenous dsRNA; positive regulation of interferon-beta production; regulation of cell migration; positive regulation of transcription factor import into nucleus; detection of virus; negative regulation of type I interferon production; positive regulation of interferon-alpha production; positive regulation of sequence-specific DNA binding transcription factor activity; innate immune response; virus-host interaction; positive regulation of defense response to virus by host
Cellular component: cytosol; actin cytoskeleton; tight junction; ruffle membrane
Molecular function: double-stranded RNA binding; single-stranded RNA binding; double-stranded DNA binding; ATP-dependent helicase activity; zinc ion binding; ATP binding; metal ion binding